Pathway figure: Dysregulated IFN responses in COPD airway epithelial cells
Paper: Rhinovirus and Innate Immune Function of Airway Epithelium. Haleh Ganjian, et al. Front Cell Infect Microbiol. 2020;10:277. PMC7316886, F3
Automatic matches of the figure's words to Homo sapiens gene names (unchecked): IFNAR1, IFNAR2, TLR2, JAK1, TYK2, SIRT1, IRF9, STAT1, STAT2
Automatic matches of the figure's words to Mus musculus gene names (unchecked): Ifnar1, Ifnar2, Tlr2, Jak1, Tyk2, Sirt1, Irf9, Stat1, Stat2

Caption: Dysregulated IFN responses in COPD airway epithelial cells. Type I and III IFNs bind to their respective receptors and stimulate the expression of ISGs as well amplify the expression of IFNs through activation of JAK-STAT pathway. RV interaction with TLR2 induces the expression of SIRT-1, which inhibits STAT activation to limit amplification of IFNs and the expression of ISGs and this arm is dysregulated in COPD. Shown in the figure is binding of IFN-β to its receptors, IFNAR1 and IFNAR2. Interaction of IFN-λs with its receptors IFNLR1 and IL10R2 activates JAK-STAT signaling similar to IFN-β.
